Class: enzyme

Ligands:
- MTK458 (activator, activation; human; PMID 36824886)

Target: PTEN induced kinase 1
Family: NKF2 family
Genes: human PINK1; mouse Pink1; rat Pink1